Curated chemical-gene interactions, Comparative Toxicogenomics Database
Organism: organism not stated

Interactions in context:
- the compound binds to and affects the folding of GRM4 protein (PMID 21688779)

Compound: VU 0155041 (MeSH C544970)
